Organism: Gallus gallus

Steps in order:

1. L-glutamine + 2 ATP + HCO3- + H2O => carbamoyl phosphate + L-glutamate + 2 ADP + orthophosphate
L-Gln + 2 ATP + HCO3- + H2O → 2 ADP + L-Glu + CAP + Pi
Takes place in: cytosol
Enzyme or catalyst: CAD hexamer, carbamoyl-phosphate synthase (glutamine-hydrolyzing) activity (EC 6.3.5.5)
The carbamoyl-phosphate synthase (glutamine-hydrolyzing) activity of cytosolic CAD hexamer catalyzes the reaction of glutamine, 2 ATP, HCO3-, and H2O to form carbamoyl phosphate, glutamate, 2 ADP, and orthophosphate. The chicken enzyme is known only as the product of an open reading frame inferred from genomic sequencing; all molecular details of the reaction are inferred from its human counterpart.
Where:
  L-Gln = L-glutamine zwitterion
  HCO3- = hydrogencarbonate
  L-Glu = L-glutamate(1-)
  CAP = carbamoyl phosphate(2-)
  CAD hexamer = complex of 6 CAD (Unknown)
Followed by: step 2

2. carbamoyl phosphate + L-aspartate <=> N-carbamoyl L-aspartate + orthophosphate
CAP + L-Asp → Pi + N-carb-L-Asp
Takes place in: cytosol
Enzyme or catalyst: CAD hexamer, aspartate carbamoyltransferase activity (EC 2.1.3.2)
The aspartate carbamoyltransferase activity of cytosolic CAD hexamer catalyzes the reaction of carbamoyl phosphate and L-aspartate to form N-carbamoyl L-aspartate and orthophosphate. The chicken enzyme is known only as the product of an open reading frame inferred from genomic sequencing; all molecular details of the reaction are inferred from its human counterpart.
Where:
  L-Asp = L-aspartate(1-)
  N-carb-L-Asp = N-carbamoyl-L-aspartate(2-)
Followed by: step 3

3. N-carbamoyl L-aspartate + H+ <=> (S)-dihydroorotate + H2O
H+ + N-carb-L-Asp → (S)-DHO + H2O
Takes place in: cytosol
Enzyme or catalyst: CAD hexamer, dihydroorotase activity (EC 3.5.2.3)
The dihydroorotase activity of cytosolic CAD hexamer catalyzes the reaction of N-carbamoyl L-aspartate to form dihydroorotate and water. The chicken enzyme is known only as the product of an open reading frame inferred from genomic sequencing; all molecular details of the reaction are inferred from its human counterpart.
Where:
  (S)-DHO = (S)-dihydroorotate
Followed by: step 4

4. (S)-dihydroorotate + ubiquinone => orotate + ubiquinol
(S)-DHO [cytosol] + CoQ [mitochondrial inner membrane] → ORO [cytosol] + QH2 [mitochondrial inner membrane]
Enzyme or catalyst: DHODH holoenzyme [mitochondrial inner membrane], dihydroorotate dehydrogenase activity (EC 1.3.5.2)
Dihydroorotate dehydrogenase catalyzes the oxidation of dihydroorotate by ubiquinone to to form orotate (orotic acid). The enzyme is located in the inner mitochondrial membrane oriented so that cytosolic dihydroorotate molecules have access to it, and orotate is released into the cytosol. The chicken enzyme is known only as the product of a large-scale sequencing project to identify chicken mRNAs; all molecular details of the reaction are inferred from its human counterpart.
Where:
  CoQ = coenzyme Q10
  ORO = orotate
  QH2 = ubiquinol
  DHODH holoenzyme = complex of FMN, DHODH (RCJMB04_32c16)
Followed by: step 5

5. orotate + 5-phospho-alpha-D-ribose 1-diphosphate (PRPP) <=> orotidine 5'-monophosphate (OMP) + pyrophosphate
ORO + PRPP → PPi + OMP
Takes place in: cytosol
Enzyme or catalyst: UMPS dimer, orotate phosphoribosyltransferase activity (EC 2.4.2.10)
The orotate phosphoribosyltransferase activity of dimeric UMPS (uridine monophosphate synthetase) catalyzes the reaction of orotate and 5-phospho-alpha-D-ribose 1-diphosphate (PRPP) to form orotidine 5'-monophosphate (OMP) and pyrophosphate. The chicken enzyme is known only as the product of a large-scale sequencing project to identify chicken mRNAs; all molecular details of the reaction are inferred from its human counterpart.
Where:
  PRPP = 5-O-phosphonato-alpha-D-ribofuranosyl diphosphate(5-)
  OMP = orotidine 5'-phosphate(3-)
  UMPS dimer = complex of 2 UMPS (RCJMB04_1g10)
Followed by: step 6

6. orotidine 5'-monophosphate => uridine 5'-monophosphate + CO2
OMP → CO2 + UMP
Takes place in: cytosol
Enzyme or catalyst: UMPS dimer, orotidine-5'-phosphate decarboxylase activity (EC 4.1.1.23)
The orotidine 5'-phosphate decarboxylase activity of dimeric UMPS (uridine monophosphate synthetase) catalyzes the reaction of orotidine 5'-monophosphate (OMP) to form uridine 5'-monophosphate (UMP) and CO2. The chicken enzyme is known only as the product of a large-scale sequencing project to identify chicken mRNAs; all molecular details of the reaction are inferred from its human counterpart.
Where:
  UMP = uridine 5'-monophosphate(2-)

Members (3): RCJMB04_1g10, RCJMB04_32c16, Unknown

Pathway: Pyrimidine metabolism: de novo synthesis of UMP
Reactome R-GGA-419469; GO: pyrimidine nucleobase metabolic process (GO:0006206)

Parent pathway: Nucleotide metabolism

The events of pyrimidine metabolism are conveniently if somewhat arbitrarily grouped into four pathways: de novo synthesis of uridine 5'-monophosphate (UMP), the biosynthesis of other pyrimidine ribo- and deoxyribonucleotides, pyrimidine salvage reactions, and pyrimidine catabolism. Here, the first of these pathways is annotated.
The pyrimidine orotate (orotic acid) is synthesized in a sequence of four reactions, deriving its atoms from glutamine, bicarbonate, and aspartate. A single multifunctional cytosolic enzyme catalyzes the first three of these reactions, while the last one is catalyzed by a mitochondrial enzyme. In two further reactions, catalyzed by a bifunctional cytosolic enzyme, orotate reacts with 1-phosphoribosyl 5-pyrophosphate (PRPP) to yield orotidine 5'-monophosphate, which is decarboxylated to yield uridine 5'-monophosphate (UMP). These reactions have been very well studied in mammals, including humans (Jones 1980). The chicken enzymes are known only as predicted gene products of open reading frames identified through sequencing of the chicken genome and high-throughput mRNA sequencing, and all molecular details of the chicken reactions described here are inferred from those of their human counterparts.